RASA4: pathway-derived functional interactions
Reactome functional interaction network. Organism: Homo sapiens.

- RASA4 is functionally linked, without direction, to [same complex, shared input] HRAS, KRAS, NRAS.